Possible Homo sapiens genes, matched automatically to the figure's text: CTNNB1, RNF43, PTEN, PDK1

Caption: Proposed model for PAR2-induced β-catenin stabilization and targets of RNF43. (A) PAR2 is a target of RNF43, independent of Wnts. A scheme showing the proposed mechanism whereby PAR2 markedly induces the β-catenin signaling pathway. In the presence of RNF43, PAR2 is degraded, such that no β-catenin stabilization occurs. When RNF43 is ubiquitinated and degraded, abundant levels of membrane PAR2 are obtained. Under such conditions, facilitated β-catenin stabilization takes place, and an increased gene signature is observed. (B) Targets of RNF43. The E3 ubiquitin ligase RNF43 acts to degrade FZDs and PAR2. An additional partner affected by RNF43G659fs is the PI3K/mTOR pathway
Paper: New Target(s) for RNF43 Regulation: Implications for Therapeutic Strategies. Jeetendra Kumar Nag, et al. Int J Mol Sci. 2024 Aug;25(15). PMC11311281, F4
Pathway figure: PAR2-induced Beta-catenin stabilization and targets of RNF43
